tricarboxylic acid cycle (GO:0006099)
Organism: Schizosaccharomyces pombe
Type: Gene Ontology causal activity model
KGD4 is thought to act as an adaptor or stabilizing protein that facilitates the interaction between these three core subunits, particularly helping to link the E2 component (DLST) with the E3 component (DLD).
aco2 is TCA in S. cerevisiae when glucose is limiting
directons, particularly fumerate hydratase /dehydratase
Gene products: SPBC1604.04, aco1, aco2, aim22, cit1, dld1, fum1, gor2, icl1, idh1, idh2, idp1, kgd1, kgd2, kgd4, lsc2, mdh1, oaa1, osm1, sca1, sdh1, sdh2, sdh3, sdh4

Steps, upstream to downstream:
1. protein-macromolecule adaptor activity, enabled by kgd4 [GO_REF:0000051]
   occurs in: mitochondrial inner membrane [GO_REF:0000024]
   part of: tricarboxylic acid cycle [GO_REF:0000024]
   is constitutively upstream of step 15 (kgd1 oxoglutarate dehydrogenase (succinyl-transferring) activity) [GO_REF:0000051]; step 16 (kgd2 dihydrolipoyllysine-residue succinyltransferase activity) [GO_REF:0000051]
2. thiamine pyrophosphate transmembrane transporter activity, enabled by SPBC1604.04 [GO_REF:0000024]
   thiamine(1+) diphosphate(3-) (located in cytosol) => thiamine(1+) diphosphate(3-) (located in mitochondrial matrix) [GO_REF:0000024]
   occurs in: mitochondrial inner membrane [GO_REF:0000033]
   part of: mitochondrial thiamine pyrophosphate transmembrane transport [GO_REF:0000024]
3. oxaloacetate tautomerase activity, enabled by oaa1 [GO_REF:0000024, GO_REF:0000116]
   enol-oxaloacetate (located in mitochondrial matrix) => oxaloacetate(2-) (located in mitochondrial matrix) [GO_REF:0000024, GO_REF:0000116]
   occurs in: mitochondrial matrix [GO_REF:0000111]
   part of: metabolite repair [PMID 38287013]
4. protein-membrane adaptor activity, enabled by sdh3 (part of respiratory chain complex II (succinate dehydrogenase)) [GO_REF:0000002]
   occurs in: mitochondrial inner membrane [GO_REF:0000111]
   part of: mitochondrial electron transport, succinate to ubiquinone [GO_REF:0000024, GO_REF:0000033]
   is constitutively upstream of step 22 (sdh2 electron transfer activity) [GO_REF:0000002]
5. protein-membrane adaptor activity, enabled by sdh4 (part of respiratory chain complex II (succinate dehydrogenase)) [GO_REF:0000051]
   occurs in: mitochondrial inner membrane [GO_REF:0000111]
   part of: mitochondrial electron transport, succinate to ubiquinone [GO_REF:0000024, GO_REF:0000033]
   is constitutively upstream of step 22 (sdh2 electron transfer activity) [GO_REF:0000051]
6. lipoate-protein ligase activity, enabled by aim22 [GO_REF:0000116]
   occurs in: mitochondrial matrix [GO_REF:0000111]
   part of: protein lipoylation [GO_REF:0000111]
   is constitutively upstream of step 16 (kgd2 dihydrolipoyllysine-residue succinyltransferase activity) [GO_REF:0000116]
7. citrate synthase activity, enabled by cit1 [GO_REF:0000033, PMID 20044953]
   oxaloacetate(2-) (located in mitochondrial matrix) + acetyl-CoA(4-) (located in mitochondrial matrix) => citrate(3-) (located in mitochondrial matrix) + coenzyme A(4-) (located in mitochondrial matrix) [GO_REF:0000033, PMID 20044953]
   occurs in: mitochondrial matrix [GO_REF:0000033]
   part of: tricarboxylic acid cycle [GO_REF:0000033, PMID 20044953]
   provides input for step 12 (aco1 aconitate hydratase activity) [GO_REF:0000033, PMID 20044953]; step 8 (aco2 aconitate hydratase activity) [GO_REF:0000033, PMID 20044953]
8. aconitate hydratase activity, enabled by aco2 [GO_REF:0000033]
   citrate(3-) (located in mitochondrial matrix) => D-threo-isocitrate(3-) (located in mitochondrial matrix) [GO_REF:0000033]
   occurs in: mitochondrial matrix [GO_REF:0000111]
   part of: tricarboxylic acid cycle [GO_REF:0000024]
9. isocitrate lyase activity, enabled by icl1 [GO_REF:0000002]
   D-threo-isocitrate(3-) (located in mitochondrial matrix) => succinate (located in mitochondrial matrix) + glyoxylate (located in mitochondrial matrix) [GO_REF:0000002, GO_REF:0000033]
   occurs in: mitochondrial matrix [GO_REF:0000024]
   part of: glyoxylate catabolic process [GO_REF:0000111]
10. glyoxylate reductase (NADPH) activity, enabled by gor2 [GO_REF:0000033]
   input: glyoxylate (located in mitochondrial matrix) [GO_REF:0000033]
   occurs in: mitochondrial matrix [GO_REF:0000111]
   part of: glyoxylate catabolic process (part of cellular detoxification) [GO_REF:0000024]
11. isocitrate dehydrogenase (NADP+) activity, enabled by idp1 [GO_REF:0000033]
   D-threo-isocitrate(3-) (located in mitochondrial matrix) + NADP(3-) (located in mitochondrial matrix) => 2-oxoglutarate(2-) (located in mitochondrial matrix) + NADPH(4-) (located in mitochondrial matrix) [GO_REF:0000033]
   occurs in: mitochondrial matrix [GO_REF:0000111]
   part of: NADPH regeneration [GO_REF:0000111]
12. aconitate hydratase activity, enabled by aco1 [GO_REF:0000033]
   input: citrate(3-) (located in mitochondrial matrix)
   occurs in: mitochondrial matrix [GO_REF:0000024]
   part of: tricarboxylic acid cycle [GO_REF:0000033]
   provides input for step 14 (idh1 isocitrate dehydrogenase (NAD+) activity) [GO_REF:0000033]; step 13 (idh2 isocitrate dehydrogenase (NAD+) activity) [GO_REF:0000033]
13. isocitrate dehydrogenase (NAD+) activity, enabled by idh2 [GO_REF:0000033, PMID 7903653]
   D-threo-isocitrate(3-) (located in mitochondrial matrix) => 2-oxoglutarate(2-) (located in mitochondrial matrix) [GO_REF:0000033, PMID 7903653]
   occurs in: mitochondrial matrix [GO_REF:0000024]
   part of: tricarboxylic acid cycle [GO_REF:0000033, PMID 7903653]
   provides input for step 15 (kgd1 oxoglutarate dehydrogenase (succinyl-transferring) activity) [GO_REF:0000033, PMID 7903653]
14. isocitrate dehydrogenase (NAD+) activity, enabled by idh1 [GO_REF:0000033, PMID 10975257, PMID 7903653]
   D-threo-isocitrate(3-) (located in mitochondrial matrix) => 2-oxoglutarate(2-) (located in mitochondrial matrix) [GO_REF:0000033, PMID 10975257, PMID 7903653]
   occurs in: mitochondrial matrix [GO_REF:0000024]
   part of: tricarboxylic acid cycle [GO_REF:0000033, PMID 7903653]
15. oxoglutarate dehydrogenase (succinyl-transferring) activity, enabled by kgd1 [GO_REF:0000033]
   input: 2-oxoglutarate(2-) (located in mitochondrial matrix) [GO_REF:0000033]
   occurs in: mitochondrial matrix [GO_REF:0000024]
   part of: tricarboxylic acid cycle [GO_REF:0000033]
   small-molecule activator (+): thiamine(1+) diphosphate(3-) (located in mitochondrial matrix)
   provides input for step 16 (kgd2 dihydrolipoyllysine-residue succinyltransferase activity) [GO_REF:0000033]
16. dihydrolipoyllysine-residue succinyltransferase activity, enabled by kgd2 [GO_REF:0000033]
   occurs in: mitochondrial matrix [GO_REF:0000024]
   output: dihydrolipoamide (located in mitochondrial matrix) [GO_REF:0000051]; succinyl-CoA(5-) (located in mitochondrial matrix) [GO_REF:0000051]
   part of: tricarboxylic acid cycle [GO_REF:0000033]
   provides input for step 19 (sca1 succinate-CoA ligase (ADP-forming) activity) [GO_REF:0000033]; step 18 (lsc2 succinate-CoA ligase (ADP-forming) activity)
17. dihydrolipoyl dehydrogenase (NADH) activity, enabled by dld1 [GO_REF:0000033]
   dihydrolipoamide (located in mitochondrial matrix) => NAD(+) (located in mitochondrial matrix) [GO_REF:0000033]
   occurs in: mitochondrial matrix [GO_REF:0000036]
   part of: pyruvate decarboxylation to acetyl-CoA [GO_REF:0000024]
18. succinate-CoA ligase (ADP-forming) activity, enabled by lsc2 [GO_REF:0000033]
   succinyl-CoA(5-) (located in mitochondrial matrix) => succinate(2-) (located in mitochondrial matrix) [GO_REF:0000033, GO_REF:0000051]
   occurs in: mitochondrial matrix [GO_REF:0000111]
   part of: tricarboxylic acid cycle [GO_REF:0000033]
19. succinate-CoA ligase (ADP-forming) activity, enabled by sca1 [GO_REF:0000033]
   succinyl-CoA(5-) (located in mitochondrial matrix) => succinate(2-) (located in mitochondrial matrix) [GO_REF:0000033]
   occurs in: mitochondrial matrix [GO_REF:0000111]
   part of: tricarboxylic acid cycle [GO_REF:0000033]
20. succinate dehydrogenase (FAD) activity, enabled by sdh1 (part of respiratory chain complex II (succinate dehydrogenase)) [GO_REF:0000033]
   succinate (located in mitochondrial matrix) + succinate(2-) (located in mitochondrial matrix) => fumarate(2-) (located in mitochondrial matrix) [GO_REF:0000033]
   occurs in: matrix side of mitochondrial inner membrane [GO_REF:0000111]
   part of: tricarboxylic acid cycle [GO_REF:0000024]
   small-molecule activator (+): enol-oxaloacetate (located in mitochondrial matrix)
   small-molecule inhibitor (-): enol-oxaloacetate (located in mitochondrial matrix)
   provides input for step 23 (fum1 fumarate hydratase activity) [GO_REF:0000033]; step 22 (sdh2 electron transfer activity) [GO_REF:0000033]
21. fumarate reductase (NADH) activity, enabled by osm1 [GO_REF:0000033]
   fumarate(2-) (located in mitochondrial matrix) + NADH(2-) (located in mitochondrial matrix) => succinate (located in mitochondrial matrix) + NAD(+) (located in mitochondrial matrix)
   occurs in: matrix side of mitochondrial inner membrane [GO_REF:0000111]
   part of: fumarate metabolic process [GO_REF:0000024]
22. electron transfer activity, enabled by sdh2 (part of respiratory chain complex II (succinate dehydrogenase)) [GO_REF:0000002]
   occurs in: matrix side of mitochondrial inner membrane [GO_REF:0000111]
   part of: mitochondrial electron transport, succinate to ubiquinone [GO_REF:0000024]
23. fumarate hydratase activity, enabled by fum1 [GO_REF:0000033]
   input: fumarate(2-) (located in mitochondrial matrix)
   occurs in: mitochondrial matrix [GO_REF:0000111]
   part of: tricarboxylic acid cycle [GO_REF:0000033]
   provides input for step 24 (mdh1 L-malate dehydrogenase (NAD+) activity) [GO_REF:0000033]
24. L-malate dehydrogenase (NAD+) activity, enabled by mdh1 [GO_REF:0000033]
   occurs in: mitochondrial matrix [GO_REF:0000024]
   output: oxaloacetate(2-) (located in mitochondrial matrix); NADH(2-) (located in mitochondrial matrix) [GO_REF:0000033]
   part of: tricarboxylic acid cycle [GO_REF:0000033]